DIAPH3 (Homo sapiens): relations recorded in PhosphoSitePlus

DIAPH3 has its phosphorylation controlled by CDK2 [PMID 18847512].